FBXO5 (F-box protein 5)
Signalling relations curated in SPIKE. Organism: Homo sapiens.

Upstream: E2F4 inhibits (-) FBXO5 by transcription regulation. Generated from Curie catalysis cre1122 and reaction () [Calzone 2008, PMID 18319725]
Upstream: PIN1 activates (+) FBXO5 by physical interaction [Verschuren 2007, PMID 17875940]
Upstream: PLK1 inhibits (-) FBXO5 by phosphorylation [Verschuren 2007, PMID 17875940]
Upstream: CDK1 inhibits (-) FBXO5 by phosphorylation [Verschuren 2007, PMID 17875940]
Upstream: EVI5 activates (+) FBXO5 by physical interaction [Verschuren 2007, PMID 17875940]
Upstream: BTRC inhibits (-) FBXO5 by ubiquitination [Verschuren 2007, PMID 17875940]
Upstream: SCF-beta-TrCP inhibits (-) FBXO5 by ubiquitination [Eldridge 2006, PMID 16439210]
Upstream: SCF inhibits (-) FBXO5 by ubiquitination [Castro 2005, PMID 15678131]
Downstream: FBXO5 inhibits (-) APC/C by physical interaction, acting on ANAPC11 [Miller 2006, PMID 16921029]
Downstream: FBXO5 inhibits (-) APC/C-FZR1 by physical interaction, acting on FZR1 [Eldridge 2006, PMID 16439210]
Downstream: FBXO5 inhibits (-) APC/C-CDC20 by physical interaction, acting on ANAPC11 [Eldridge 2006, PMID 16439210]
Downstream: FBXO5 inhibits (-) CDC20 by physical interaction [Castro 2005, PMID 15678131]
Interacts with: FZR1 (IP) [PMID 16189514]; EVI5 (IP) [PMID 16439210]; CDC20 (IP) [PMID 16189514]; CDC27 (IP) [PMID 17719540]; SKP1 (IP) [PMID 16189514, 17380122]; PLK1 (Y2H) [PMID 16439210, 17145710]